gam (ZFIN:ZDB-GENE-070117-2081)
Organism: Danio rerio
Type: Gene Ontology causal activity model

Annotated activities:
- ZDB-GENE-070117-2081 acts causally upstream of or within liver development [PMID 9007249]